MNXR206029: reaction in the MetaNetX namespace

Reaction: 3 L-lysine (MNXM1364268) = l-lysyl-l-lysyl-l-lysine (MNXM1510647) + 3 H(+) (MNXM1) + 2 H2O (WATER)
Mass and charge balanced.
Compounds:
- L-lysine (MNXM1364268; chebi:32551), C6H15N2O2, charge 1, SMILES [NH3+]CCCC[C@H]([NH3+])C(=O)[O-]
- l-lysyl-l-lysyl-l-lysine (MNXM1510647; hmdb:HMDB0253899), C18H38N6O4, charge 0, SMILES NCCCCC(N)C(=O)NC(CCCCN)C(=O)NC(CCCCN)C(=O)O
- H(+) (MNXM1; mnx:PROTON), H, charge 1, SMILES [H+]
- H2O (WATER; mnx:WATER), H2O, charge 0, SMILES [H]O[H]

The same reaction in each source database:
- VMH LYSLYSLYSr: 2 Water + Lysyl-Lysyl-Lysine => 3 L-lysine
